One subsystem of iAM_Pc455, a genome-scale metabolic model of Plasmodium cynomolgi strain B: 1 reaction and 4 genes.
The model file names no subsystems; reactions are grouped by the subsystem or pathway that their identifiers have in BiGG, VMH, KEGG or MetaCyc, so a group may be only a fragment of its pathway.

reaction | equation | compartment | EC | gene rule | PMID
Hydrogen peroxide reductase (thioredoxin) | Hydrogen peroxide + Reduced thioredoxin <-> 2 H2O + Oxidized thioredoxin | cytosol | 1.11.1.15, 1.11.1.16 | PCYB_132070 and (((PCYB_012480 or PCYB_127620) and PCYB_125790) or PCYB_125790 or (PCYB_012480 or PCYB_127620)) | -

Genes: PCYB_132070, PCYB_012480, PCYB_127620, PCYB_125790

Subsystem: Cofactor and Prosthetic Group Metabolism